Artemorin
KEGG compound C09345

Properties
  Formula: C15H20O3
  Exact mass: 248.1412
  Mol weight: 248.32

Classification
  Phytochemical compounds > Terpenoids > Sesquiterpenoids (C15) > Others

Cross-references
  CAS: 64845-92-7
  PubChem: 11536
  ChEBI: 2853
  KNApSAcK: C00003222
  J-GLOBAL: J18.578G
